Curated chemical-gene interactions, Comparative Toxicogenomics Database
Organism: Drosophila melanogaster

Interactions in context:
- OR42A protein affects the susceptibility to the compound (PMID 21436880)

Compound: picaridin (MeSH C483506)
